Relations of Homo sapiens CCDC70 in Comparative Toxicogenomics Database, through Pathway Commons

CCDC70 is affected by Aflatoxin B2 alpha [PMID 30157460]; Resveratrol [PMID 23557933]; aflatoxin B1 [PMID 30157460]; benzo[a]pyrene [PMID 22316170, 27901495, 30157460]; benzo[e]pyrene [PMID 30157460]; ethanol [PMID 20621659]; methapyrilene [PMID 30157460]; silicon dioxide [PMID 23806026].